MNXR106103: Resistance-Nodulation-Cell Division (RND)

Reaction: hydrogencarbonate (MNXM1094693) [side 1] + Glutathionyl-leuc4 (MNXM162246) [side 1] + L-thyroxine (MNXM726865) [side 2] = hydrogencarbonate (MNXM1094693) [side 2] + Glutathionyl-leuc4 (MNXM162246) [side 2] + L-thyroxine (MNXM726865) [side 1]
Mass and charge balanced. Transport between compartments.
Compounds:
- hydrogencarbonate (MNXM1094693; chebi:17544), CHO3, charge -1, SMILES [H]OC(=O)[O-]
- Glutathionyl-leuc4 (MNXM162246; biggM:HC02199)
- L-thyroxine (MNXM726865; chebi:58448), C15H11I4NO4, charge 0, SMILES [NH3+][C@@H](CC1=CC(I)=C(OC2=CC(I)=C(O)C(I)=C2)C(I)=C1)C(=O)[O-]
EC numbers: 2.A.60.1.14

The same reaction in each source database:
- BiGG r2206 (Resistance-Nodulation-Cell Division (RND)): Bicarbonate [extracellular] + L-Thyroxine [cytosol] + Glutathionyl-leuc4 [extracellular] = Bicarbonate [cytosol] + L-Thyroxine [extracellular] + Glutathionyl-leuc4 [cytosol]
